Transcobalamin II deficiency
KEGG disease H01190
Category: Inherited metabolic disorder

Transcobalamin (TC) II deficiency is a rare autosomal recessive disorder of vitamin B12 (cobalamin, Cbl) transport that leads to intracellular Cbl depletion with secondary impairment of methionine synthetase and methyl-malonyl CoA mutase activities. This disorder presents with failure to thrive, mucosal ulceration, vomiting, diarrhoea, lethargy, irritability, and occasionally immunological dysfunction. Affected individuals may suffer from long-term neurological sequelae if therapy with intramuscular hydroxocobalamin is not initiated promptly. Mutations in the TCN2 gene are known to cause.

Genes
  TCN2 (transcobalamin 2)

Pathways
  Vitamin digestion and absorption (hsa04977)

Networks
  Cobalamin transport and metabolism (nt06538)

Classification
  Human diseases in ICD-11 classification > 03 Diseases of the blood or blood-forming organs > Anaemias or other erythrocyte disorders > Nutritional or metabolic anaemias > 3A01  Megaloblastic anaemia due to vitamin B12 deficiency
  Pathway-based classification of diseases > Cofactor/vitamin metabolism > nt06538  Cobalamin transport and metabolism

Cross-references
  ICD-11: 3A01.0
  OMIM: 275350

References
  Schiff M et al. Should transcobalamin deficiency be treated aggressively? J Inherit Metab Dis 33:223-9 (2010) PMID:20352340 [description, gene]
  Ratschmann R et al. Transcobalamin II deficiency at birth. Mol Genet Metab 98:285-8 (2009) PMID:19581117 [description, gene, drug]
  Prasad C et al. Transcobalamin (TC) deficiency--potential cause of bone marrow failure in childhood. J Inherit Metab Dis 31 Suppl 2:S287-92 (2008) PMID:18956254 [description, gene]
